Csf2 (colony stimulating factor 2 (granulocyte-macrophage))
Mus musculus, TRRUST v2

Content: regulatory links found by sentence-based text mining and checked by hand

Targets, direction not stated (1):
- Itgb3 (integrin beta 3): PMID 11241672
